Reaction: menaquinone-9 [side 1] = menaquinone-9 [side 2]
Mass and charge balanced. Transport between compartments.
Compounds:
- menaquinone-9 (MNXM1368730; chebi:44147), C56H80O2, charge 0, SMILES CC(C)=CCC/C(C)=C/CC/C(C)=C/CC/C(C)=C/CC/C(C)=C/CC/C(C)=C/CC/C(C)=C/CC/C(C)=C/CC/C(C)=C/CC1=C(C)C(=O)C2=C(C=CC=C2)C1=O

The same reaction in each source database:
- BiGG: Menaquinone-9 [model boundary] = Menaquinone-9 [cytosol]
- BiGG: Menaquinone-9 [model boundary] = Menaquinone-9 [extracellular]
- BiGG: Menaquinone-9 [extracellular] = Menaquinone-9 [cytosol]
- VMH: Menaquinone-9 [cytosol] => Menaquinone-9 [extracellular]

Names: Demand for Menaquinone-9; Exchange of Menaquinone 9; Menaquinone Secretion/ Uptake (Menaquinone 9)

Source identifiers: BiGG DM_mqn9_c, BiGG EX_mqn9_e, BiGG MK9t, VMH MK9t
MetaNetX MNXR155941
